GPX4
Organism: Homo sapiens
Identifier: P36969
Protein name: Phospholipid hydroperoxide glutathione peroxidase GPX4

Regulation collected from pathway and interaction resources:
- AR (Androgen receptor) regulates transcription of GPX4 [HTRIdb; PMID 20610535]
- CEBPA (CCAAT/enhancer-binding protein alpha) induces transcription of GPX4 [ARACNe-GTEx, ExTRI, NTNU.Curated, PAZAR, RegNetwork, TRED, DoRothEA confidence A; PMID 21252226]
- CEBPE (CCAAT/enhancer-binding protein epsilon) induces transcription of GPX4 [ExTRI, HTRI, HTRIdb, DoRothEA confidence D; PMID 17688422]
- CREM (cAMP-responsive element modulator) induces transcription of GPX4 [ExTRI, GEREDB, TRRUST, DoRothEA confidence D; PMID 15225122]
- TFAP2A (Transcription factor AP-2-alpha) induces transcription of GPX4 [RegNetwork, TRED, TRRUST, DoRothEA confidence A; PMID 10428483]
- hsa-miR-182-5p targets the mRNA of GPX4 [miRTarBase; PMID 33116120]
- hsa-miR-324-3p targets the mRNA of GPX4 [miRTarBase; PMID 38947389]

Intercellular roles and location: intracellular